Pathway figure: B cell receptor signaling pathway-enriched Module_01
Paper: Decoding host-microbiome interactions through co-expression network analysis within the non-human primate intestine. Mika Uehara, et al. mSystems. 2024 May;9(5). PMC11097647, F6
Possible Homo sapiens genes, matched automatically to the figure's text: ZP3, TLR10, PCDH7, KLHL6, DGKA, CACNA1A, CDK5R1, HRH2, ICAM2, ADA, CD19, CD22, PTPN6, BLK, DMRTA1, GCNT4, KNDC1, FMNL3, CD79B, CHRNB4

Caption: B cell receptor signaling pathway-enriched Module_01. Host genes involved in the immune response of B cells, including CD19, CD22, CD79B, and PTPN6, which were highly expressed in the cecum, co-expressed with the K01696 (trpB). These genes were visualized alongside bacterial species nodes that contribute to the expression of the microbiome genes. K01696 (trpB) expression was contributed to by Parabacteroides distasonis. Edges among genes indicate an absolute Spearman’s correlation coefficient greater than 0.8. Edges connecting microbiome genes to bacterial species are shown when the contribution rate of bacterial species to microbiome gene expression exceeds 0.2. Note that the bacterial species nodes were added after the module detection analysis. The thickness of the edge increases with higher contribution rates
